katnb1 (ZFIN:ZDB-GENE-040426-1954)
GO-CAM causal activity model. Organism: Danio rerio.

Annotated activities:
- katnb1 acts causally upstream of or within midbrain development [mutant phenotype: PMID 25521378]
- katnb1 acts causally upstream of or within brain development [mutant phenotype: PMID 25521379]